Organism: Homo sapiens

Complexes listed under this subunit:
1. Platelet-derived growth factor DD complex: [this subunit] [ComplexPortal; PMID 14755292, 15207811]

Subunit: PDGFD